Automatic matches of the figure's words to Homo sapiens gene names (unchecked): IL1B, CXCL1, CXCL2

Caption: Scheme of cross-talk interactions between liver IR and TIM-1 signaling. Both Th1 and Th2 cells express TIM-1, whereas macrophages express TIM-4, the TIM-1 ligand. Liver IR damage leads to the activation of Th1, Th2 and macrophages. TIM-1 on Th2 cells cross-links TIM-4 to directly activate macrophages (“direct pathway”). On the other hand, TIM-1 on activated Th1 cells triggers IFN-γ production that also activates macrophages (“indirect pathway”). As a result, activated macrophages produce cytokine/chemokine programs that ultimately facilitate liver damage.
Paper: The Emerging Role of T Cell Ig Mucin-1 (TIM-1) in The Mechanism of Liver Ischemia and Reperfusion Injury. Yoichiro Uchida, et al. Hepatology. ;51(4):1363-1372. PMC3066468, F7
Pathway figure: Scheme of cross-talk interactions between liver IR and TIM-1 signaling
